Glycolysis in Staphylococcus epidermidis (strain ATCC 12228 / FDA PCI 1200)

Class: Carbohydrate degradation

Sub-pathway: D-glyceraldehyde 3-phosphate and glycerone phosphate from D-glucose
Step 2 of 4: Glucose-6-phosphate isomerase, gene pgi (SE_0658), UniProt Q8CT80, EC 5.3.1.9
  alpha-D-glucose 6-phosphate = beta-D-fructose 6-phosphate [RHEA:11816]
  Location: Cytoplasm
  Evidence for the pathway: by sequence model
Step 3 of 4: ATP-dependent 6-phosphofructokinase, gene pfkA (SE_1374), UniProt Q8CS68, EC 2.7.1.11
  beta-D-fructose 6-phosphate + ATP = beta-D-fructose 1,6-bisphosphate + ADP + H(+) [RHEA:16109]
  Cofactors: Mg(2+)
  Regulation: Allosterically activated by ADP and other diphosphonucleosides, and allosterically inhibited by phosphoenolpyruvate.
  Location: Cytoplasm
  Evidence for the pathway: by sequence model
Step 4 of 4: Fructose-bisphosphate aldolase, gene fba (SE_1723), UniProt Q8CNI3, EC 4.1.2.13
  beta-D-fructose 1,6-bisphosphate = D-glyceraldehyde 3-phosphate + dihydroxyacetone phosphate [RHEA:14729]
  Cofactors: Zn(2+)
  Function: Catalyzes the aldol condensation of dihydroxyacetone phosphate (DHAP or glycerone-phosphate) with glyceraldehyde 3-phosphate (G3P) to form fructose 1,6-bisphosphate (FBP) in gluconeogenesis and the reverse reaction in glycolysis.
Step 4 of 4: Fructose-bisphosphate aldolase class 1, gene fda (SE_2156), UniProt Q8CMY5, EC 4.1.2.13
  beta-D-fructose 1,6-bisphosphate = D-glyceraldehyde 3-phosphate + dihydroxyacetone phosphate [RHEA:14729]

Sub-pathway: D-glyceraldehyde 3-phosphate from glycerone phosphate
Step 1 of 1: Triosephosphate isomerase, gene tpiA (SE_0559), UniProt Q8CTD5, EC 5.3.1.1
  D-glyceraldehyde 3-phosphate = dihydroxyacetone phosphate [RHEA:18585]
  Location: Cytoplasm
  Evidence for the pathway: by sequence model

Sub-pathway: pyruvate from D-glyceraldehyde 3-phosphate
Step 1 of 5: Glyceraldehyde-3-phosphate dehydrogenase 1, gene gapA1 (SE_0557), UniProt Q8CPY5, EC 1.2.1.12
  D-glyceraldehyde 3-phosphate + phosphate + NAD(+) = (2R)-3-phospho-glyceroyl phosphate + NADH + H(+) [RHEA:10300]
  Location: Cytoplasm
  Function: Catalyzes the oxidative phosphorylation of glyceraldehyde 3-phosphate (G3P) to 1,3-bisphosphoglycerate (BPG) using the cofactor NAD. The first reaction step involves the formation of a hemiacetal intermediate between G3P and a cysteine residue, and this hemiacetal intermediate is then oxidized to a thioester, with concomitant reduction of NAD to NADH. The reduced NADH is then exchanged with the second NAD, and the thioester is attacked by a nucleophilic inorganic phosphate to produce BPG.
  Evidence for the pathway: curator inference
Step 1 of 5: Glyceraldehyde-3-phosphate dehydrogenase 2, gene gapA2 (SE_1361), UniProt Q8CNY0, EC 1.2.1.12
  D-glyceraldehyde 3-phosphate + phosphate + NAD(+) = (2R)-3-phospho-glyceroyl phosphate + NADH + H(+) [RHEA:10300]
  Location: Cytoplasm
  Function: Catalyzes the oxidative phosphorylation of glyceraldehyde 3-phosphate (G3P) to 1,3-bisphosphoglycerate (BPG) using the cofactor NAD. The first reaction step involves the formation of a hemiacetal intermediate between G3P and a cysteine residue, and this hemiacetal intermediate is then oxidized to a thioester, with concomitant reduction of NAD to NADH. The reduced NADH is then exchanged with the second NAD, and the thioester is attacked by a nucleophilic inorganic phosphate to produce BPG.
  Evidence for the pathway: curator inference
Step 2 of 5: Phosphoglycerate kinase, gene pgk (SE_0558), UniProt Q8CTD6, EC 2.7.2.3
  (2R)-3-phosphoglycerate + ATP = (2R)-3-phospho-glyceroyl phosphate + ADP [RHEA:14801]
  Location: Cytoplasm
  Evidence for the pathway: by sequence model
Step 3 of 5: 2,3-bisphosphoglycerate-dependent phosphoglycerate mutase, gene gpmA (SE_1995), UniProt Q8CN61, EC 5.4.2.11
  (2R)-2-phosphoglycerate = (2R)-3-phosphoglycerate [RHEA:15901]
  Evidence for the pathway: by sequence model
Step 3 of 5: 2,3-bisphosphoglycerate-independent phosphoglycerate mutase, gene gpmI (SE_0560), UniProt Q8CPY4, EC 5.4.2.12
  (2R)-2-phosphoglycerate = (2R)-3-phosphoglycerate [RHEA:15901]
  Cofactors: Mn(2+)
  Evidence for the pathway: by sequence model
Step 4 of 5: Enolase, gene eno (SE_0561), UniProt Q8CPY3, EC 4.2.1.11
  (2R)-2-phosphoglycerate = phosphoenolpyruvate + H2O [RHEA:10164]
  Cofactors: Mg(2+)
  Location: Cytoplasm. Secreted. Cell surface
  Evidence for the pathway: by sequence model
Step 5 of 5: Pyruvate kinase, gene pyk (SE_1373), UniProt Q8CS69, EC 2.7.1.40
  pyruvate + ATP = phosphoenolpyruvate + ADP + H(+) [RHEA:18157]
  Cofactors: Mg(2+), K(+)
